# ADP,ATP carrier protein 2 (AAC2, YBL030C, UniProt P18239); also called ADP/ATP translocase 2, Adenine nucleotide translocator 2, ANT 2

Organism: Saccharomyces cerevisiae S288C
Location: Mitochondrion inner membrane; Multi-pass membrane protein
General function: Involved in transporter activity
Specific function: Catalyzes the exchange of ADP and ATP across the mitochondrial inner membrane

## Metabolites
Adenosine triphosphate; hydron; ADP

## Gene Ontology
Component: organelle membrane; organelle inner membrane; mitochondrial inner membrane; cell part; membrane
Function: binding; transporter activity
Process: transport; transmembrane transport; establishment of localization

## References
PMID 2844786, PMID 2165073, PMID 7725803, PMID 7813418, PMID 8487299, PMID 7683726, PMID 17761666